EC 3.4.17.23: angiotensin-converting enzyme 2 (BRENDA) (part 6 of 10)
Reaction: angiotensin II + H2O = angiotensin-(1-7) + L-phenylalanine

Function (continued):
- physiological function (the angiotensin-converting enzyme-2 is the receptor for the SARS-coronavirus (SARS-CoV). The spike protein of SARS-CoV attaches the virus to its cellular receptor, angiotensin-converting enzyme 2. A defined receptor binding domain on the spike protein mediates this interaction); Homo sapiens [Li 2005b]
- physiological function (the enzyme is involved in the renin-angiotensin system (RAS), which includes angiotensin I, angiotensin (Ang)II, and peptides angiotensin-(1-9) and angiotensin-(1-7) derived by C-terminal cleavage of their particular antecessors by angiotensin converting enzyme (ACE)1 or ACE2, overview); Homo sapiens [Rutkowska-Zapala 2015]
- physiological function (the receptor binding domain (RBD) of spike glycoprotein is responsible for entry of coronaviruses (SARS-CoV-2 and SARS-CoV) into host cells. The RBDs from the two viruses share 72% identity in amino acid sequences, and molecular simulation reveals highly similar ternary structures. Severe acute respiratory syndrome coronavirus 2 (SARS-CoV-2) has a distinct loop with flexible glycyl residues replacing rigid prolyl residues in SARS-CoV. Molecular modeling reveals that SARS-CoV-2 RBD has a stronger interaction with angiotensin converting enzyme 2 (ACE2). A unique phenylalanine F486 in the flexible loop likely plays a major role because its penetration into a deep hydrophobic pocket in ACE2. ACE2 is widely expressed with conserved primary structures throughout the animal kingdom from fish, amphibians, reptiles, birds, to mammals. Structural analysis suggests that ACE2 from these animals can potentially bind RBD of SARS-CoV-2, making them all possible natural hosts for the virus); Homo sapiens, Paguma larvata, Rhinolophus sinicus, Nipponia nippon, Protobothrops mucrosquamatus, Xenopus laevis, Callorhinchus milii [Chen 2020]
- physiological function (the receptor critical for SARS-CoV entry into host cells is the angiotensin-converting enzyme 2 (ACE2). The S1 domain of the spike protein of SARS-CoV attaches the virus to its cellular receptor ACE2 on the host cells. Functionally, there are two forms of ACE2. The full-length ACE2 contains a structural transmembrane domain, which anchors its extracellular domain to the plasma membrane. The extracellular domain is a receptor for the spike (S) protein of SARS-CoV, and for the SARS-CoV-2. The soluble form of ACE2 lacks the membrane anchor and circulates in small amounts in the blood. It is proposed that this soluble form may act as a competitive interceptor of SARS-CoV and other coronaviruses by preventing binding of the viral particle to the surface-bound, full-length ACE2); Homo sapiens [Batlle 2020]

Expression:
- ACE2 mRNA and protein expression in murine lung, heart and aorta is not influenced by ibuprofen; Mus musculus [de Bruin 2022]
- presence of ibuprofen, flurbiprofen, etoricoxib or paracetamol have no effect on ACE2 mRNA/protein expression and activity in the Caco-2 cell model; Homo sapiens [de Bruin 2022]
- renal ACE and ACE2 activities increase at 1 year in males, while there are no changes throughout development in females. Renal ACE and ACE2 mRNA and protein show no sex differences but increase by 1 year of age; Ovis aries [Chen 2016]
- down-regulated (SARS-CoV downregulates ACE2 protein by binding its spike protein, contributing to severe lung injury); Mus musculus [Tian 2020]
- down-regulated (angiotensin II downregulates ACE2, but increases the expression of vascular endothelial growth factor and type receptor AT1-R, overview); Homo sapiens [Feng 2010]
- down-regulated (central angiotensin II type 1 receptors reduce ACE2 expression/activity in hypertensive mice); Mus musculus [Xia 2009]
- down-regulated (infection with highly pathogenic avian influenza A H5N1 virus results in downregulation of angiotensin-converting enzyme 2 (ACE2) expression in the lung); Mus musculus [Zou 2014]
- down-regulated (mechanisms exist by which SARS-CoV-2 induces shedding of ACE2, together with downregulation of ACE2 gene expression); Homo sapiens [Gutierrez-Chamorro 2021]
- down-regulated (miR-421 (miRNA) downregulates the expression of ACE2 in human cells by interacting with a specific sequence in its 3'-UTR and thereby repressing translation); Homo sapiens [Lambert 2014]
- down-regulated (mice infected with influenza H7N9 virus downregulate ACE2 protein markedly on day 3 after infection); Mus musculus [Yang 2014]
- treatment of A-549 lung epithelial cells with 17-beta-estradiol reduces the cellular mRNA levels of ACE2 and TMPRSS2 mRNA, while not affecting FURIN expression (down-regulated); Homo sapiens [Baristaite 2022]
- up-regulated (TP53 mutant pigs exhibit a sex-specific patho-phenotype due to altered regulation of numerous X chromosome genes. The effect of p53 deficiency on ACE2 expression in pigs is explored. The p53 binding site in the ACE2 promoter is identified and its regulatory effect on ACE2 expression is demonstrated by luciferase assay in porcine primary kidney fibroblast cells. Quantitative PCR and western blot shows tissue- and gender-specific expression changes of ACE2 and its truncated isoform in p53-deficient pigs. mRNA expression of ACE2 is higher in female than male wild-type pigs, with the highest levels in the kidney and small intestine. However, the ACE2 protein expression in the kidney and small intestine is higher in wild-type males. This discrepancy can be explained by the posttranslational ACE2 modifications. In flTP53(R167H) females, the expression of the full-length ACE2 isoform is higher than in wild-type females in most tissues, particularly in small intestine and kidney. In flTP53R167H males, the expression of ACE2 is higher in heart, kidney and lower in small intestine than in wild-type males); Sus scrofa [Zhang 2021]
- up-regulated (angiotensin peptides modulate the expression of angiotensin converting enzyme II in the cardiovascular system, angiotensin II upregulates ACE2, modulated through activation of Ang II type 1 receptor, AT1R, and increases Ang-(1-7) formation from Ang II, and ACE2 expression is further enhanced by Ang-(1-7) in a positive feedback loop, molecular mechanism, overview. The upregulation is inhibited by Ang-(1-7) Mas receptor blockade through PD98059); Homo sapiens [Lin 2010]
- up-regulated (elevated expression in kidney and heart in a rat model with chronic heart failure); Rattus norvegicus [Cohen-Segev 2014]
- up-regulated (high sucrose intake induces ACE2 expression in epididymal adipose tissue and kidney, leading to increased ACE2 and angiotensin-(1-7) levels in the adipose tissue); Rattus norvegicus [Coelho 2010]
- up-regulated (infection with highly pathogenic avian influenza A H5N1 virus results in increased expression of angiotensin-converting enzyme 2 (ACE2) in serum); Mus musculus [Zou 2014]
- up-regulated (the enzyme expression is upregulated in case of induced liver fibrosis and is further upregulated by additional administration of ACE I inhibitor peptide, pGlu-Trp-Pro-Arg-Pro-Gln-Ile-Pro-Pro, in hepatic stellate cells); Rattus norvegicus [Huang 2010]
- up-regulated (up-regulated expression in patients with heart failure and hypertension); Homo sapiens [Uri 2014]

Localisation:
- transmembrane domain; Homo sapiens [Dales 2002]
- cell membrane; Rattus norvegicus [Zhao 2010]
- cell surface; Homo sapiens [Jia 2009]
- cell surface (cell-surface non-raft protein with the extracellular N-terminal and intracellular C-terminal domains. Binding to SARS-CoV-2 protein S induces the ACE2 internalization); Homo sapiens [Mehrabadi 2021]
- cytoplasm; Homo sapiens [Feng 2010]
- cytoplasm (ACE2 exists as bothmembrane bound and soluble forms, the latter being generated by proteolytic cleavage of the ectodomain by the tumor necrosis factor convertase ADAM17); Homo sapiens [Bindom 2009]
- membrane; Homo sapiens, Rattus norvegicus, Mus musculus [Zisman 2003, Tipnis 2000, Koitka 2008, Garabelli 2008, Lew 2008, Ye 2006, Feng 2010]
- membrane (ACE 2 is shedded); Homo sapiens [Jia 2009]
- membrane (ACE2 also undergoes phorbol-12-myristate-13-acetate-inducible ectodomain shedding from the membrane); Homo sapiens [Guy 2008]
- membrane (ACE2 exists as bothmembrane bound and soluble forms, the latter being generated by proteolytic cleavage of the ectodomain by the tumor necrosis factor convertase ADAM17); Homo sapiens [Bindom 2009]
- membrane (ACE2 is a type I membrane-anchored protein with a catalytically active ectodomain, that undergoes shedding); Mus musculus [Iwata 2009]
- membrane (enzyme possesses a transmembrane domain, posttranslational cleavage for secretion of the protein in vivo and in cell culture); Homo sapiens [Donoghue 2000]
- membrane (integral membrane protein); Homo sapiens [Towler 2004]
- membrane (the larger form of ACE2 is a type I membrane-anchored protein with a catalytically active ectodomain, that undergoes shedding resulting in the smaller soluble enzyme form); Cricetulus griseus [Iwata 2009]
- membrane (transmembrane enzyme); Mus musculus, Homo sapiens [Lambert 2008a]
- membrane (type I transmembrane metallocarboxypeptidase); Homo sapiens [Aleksova 2021]
- plasma membrane (evenly distributed to detergent-soluble regions of the plasma membrane in non-polarized CHO cells, in polarized Madin-Darby canine kidney epithelial cells ACE is localized predominantly to the apical surface (92%) where it is proteolytically cleaved within the ectodomain to release a soluble form, recombinantly expressed enzymes); Homo sapiens [Warner 2005]
- plasma membrane (the ACE2 ectodomain can be cleaved from the cell membrane and released into the extracellular milieu); Homo sapiens [Lambert 2008b]
- plasma membrane (the full-length enzyme (ACE2) contains a structural transmembrane domain, which anchors its extracellular domain to the plasma membrane); Homo sapiens [Batlle 2020]
- soluble (ACE 2 is shedded); Homo sapiens [Jia 2009]
- soluble (smaller enzyme form without ectodomain); Cricetulus griseus [Iwata 2009]
- soluble (the soluble form of angiotensin-converting enzyme 2 lacks the membrane anchor and circulates in small amounts in the blood); Homo sapiens [Batlle 2020]

Source tissue:
- highest relative level of ACE2 mRNA expression is observed in CD14++CD16- (classical) monocytes. In peripheral blood mononuclear cells (PBMC), monocytes and classical monocytes, ACE2 protein expression is stronger compared to other monocyte subpopulations. ACE1 (EC 3.4.15.1) expression is slightly more diverse than ACE2 levels, immune cell expression analysis; Homo sapiens [Rutkowska-Zapala 2015]
- no activity in CHO cell; Cricetulus griseus [Iwata 2009]
- no activity in EC cells; Mus musculus [Iwata 2009]
- no activity in plasma; Mus musculus [Elased 2006]
- no detectable enzyme levels in vascular smooth muscle cell or vascular endothelium; Homo sapiens [Guy 2008]
- no expression in Schwann cells or in venules/arterioles; Homo sapiens [Park 2022]
- weak or no ACE2 mRNA expression in: hippocampus, skeletal muscle, liver, spleen, testis, uterus and mammary gland; Rattus norvegicus [Riviere 2005]
- A-549 cell; Homo sapiens [Feng 2010, Baristaite 2022]
- adipose tissue; Rattus norvegicus [Bindom 2009]
- adipose tissue (epididymal adipose tissue); Rattus norvegicus [Coelho 2010]
- adrenal gland (low ACE mRNA expression); Rattus norvegicus [Riviere 2005]
- alveolar cell; Homo sapiens [To 2004]
- alveolar cell (expression in type 2 pneumocytes); Homo sapiens [Batlle 2020]
- alveolar cell (type 2); Homo sapiens [Aleksova 2021]
- alveolar cell type II (83% of ACE2-expressing cells are alveolar epithelial type II cells); Homo sapiens [Zhang 2020]
- alveolar epithelial cell; Homo sapiens [Mehrabadi 2021]
- aorta; Sus scrofa [Zhang 2021]
- aorta thoracica (chronic treatment with the AT1R antagonist almesartan induces a fivefold increase in ACE2 mRNA in the aorta which leads to a significant increase in aortic angiotensin(1-7) protein expression); Rattus norvegicus [Dantas 2005]
- arterial endothelial cell; Homo sapiens [Mehrabadi 2021]
- arterial smooth muscle; Homo sapiens [Mehrabadi 2021]
- artery (non-diseased mammary arteries and atherosclerotic carotid arteries. Total vessel wall expression of ACE and ACE2 is similar during all stages of atherosclerosis. The observed ACE2 protein is enzymatically active and activity is lower in the stable advanced atherosclerotic lesions, compared to early and ruptured atherosclerotic lesions); Homo sapiens [Sluimer 2008]
- astrocyte (transcriptional regulation of ACE2 mRNA in astrocytes is dependent on the relative concentrations of both angiotensin II and angiotensin(17) as well as on interaction with their respective receptors); Rattus norvegicus [Gallagher 2006]
- atherosclerotic plaque; Oryctolagus cuniculus [Zulli 2006]
- atherosclerotic plaque (cells in atherosclerotic plaques co-express ACE2, Oct-4, and CD34); Oryctolagus cuniculus [Zulli 2008]
- bile duct; Rattus norvegicus [Herath. C.B.; Lubel 2009]
- blood; Homo sapiens [Uri 2014]
- blood (coronary sinus blood, evidence against a major role for angiotensin converting enzyme-related carboxypeptidase in angiotensin peptide metabolism in the human coronary circulation); Homo sapiens [Campbell 2004]
- blood (the soluble form of angiotensin-converting enzyme 2 lacks the membrane anchor and circulates in small amounts in the blood); Homo sapiens [Batlle 2020]
- blood plasma; Mus musculus, Rattus norvegicus, Homo sapiens [Elased 2008, Herath 2007, Sharma 2015, Gutierrez-Chamorro 2021]
- blood plasma (ACE2 circulates in human plasma, but its activity is suppressed by the presence of an endogenous inhibitor); Homo sapiens [Lew 2008]
- blood plasma (no or very low ACE2 in healthy individuals. ACE2 may be upregulated in subjects with cardiovascular disease); Homo sapiens [Rice 2006]
- blood plasma (of patients with obstructive coronary artery disease); Homo sapiens [Ramchand 2018]
- blood vessel; Rattus norvegicus, Mus musculus, Homo sapiens [Zhao 2010, Fraga-Silva 2010, Rutkowska-Zapala 2015]
- blood vessel (cardiac blood vessel); Homo sapiens [Danilczyk 2004]
- brain; Mus musculus, Rattus norvegicus, Homo sapiens [Elased 2008, Xia 2008, Bindom 2009, Xia 2009, Yoshikawa 2009, Liu 2014, Sriramula 2017, Mehrabadi 2021]
- brain (ACE2 is widespread throughout the brain, present in nuclei involved in the central regulation of cardiovascular function like the cardio-respiratory neurons of the brainstem, as well as in non-cardiovascular areas such as the motor cortex and raphe); Homo sapiens [Xia 2008]
- brain (fetal, low ACE mRNA expression); Rattus norvegicus [Riviere 2005]
- brain (overexpression to the forebrain, essentially the subfornical organ, inhibits both pressor and drinking responses resulting from intracerebroventricular administration of Ang-II); Mus musculus [Feng 2008]
- brain (predominantly in neurons); Mus musculus [Xia 2008]
- brain (transcriptional regulation of ACE2 mRNA in astrocytes is dependent on the relative concentrations of both angiotensin II and angiotensin(17) as well as on interaction with their respective receptors); Rattus norvegicus [Gallagher 2006]
- brain stem; Mus musculus [Elased 2008]
- brain stem (about 20% of the ACE2 gene expression in kidney cortex); Rattus norvegicus [Ferrario 2006]
- bronchoalveolar lavage fluid; Homo sapiens [Jia 2009]
- Caco-2 cell; Homo sapiens [de Bruin 2022]
- Calu-3 cell; Homo sapiens [Jia 2009]
- capillary (ACE2 and transmembrane protease TMPRSS2 are expressed in capillaries); Homo sapiens [Park 2022]
- cardiac muscle; Homo sapiens [Mehrabadi 2021]
- cardiofibroblast; Homo sapiens [Lin 2010]
- cardiomyocyte; Homo sapiens, Rattus norvegicus [Guy 2008, Trask 2010]
- carotid atherosclerotic plaque (ACE2 mRNA is expressed in early and advanced human carotid atherosclerotic lesions); Homo sapiens [Sluimer 2008]
- cell culture; Oryctolagus cuniculus, Rattus norvegicus [Masson 2009, Han 2010]
- cerebellum (low ACE mRNA expression); Rattus norvegicus [Riviere 2005]
- cerebral cortex; Mus musculus [Elased 2008]
- cerebral cortex (about 10% of the ACE2 gene expression in kidney cortex); Rattus norvegicus [Ferrario 2006]
- cerebrospinal fluid; Mus musculus [Sriramula 2017]
- ciliary body; Sus scrofa [Luhtala 2009]
- colon; Homo sapiens, Sus scrofa [Dales 2002, Lambert 2008a, Bindom 2009, Zhang 2021]
- colon (only moderate levels); Homo sapiens [Tipnis 2000]
- connective tissue; Homo sapiens, Rattus norvegicus [Takahashi 2010, Huang 2010]
- coronary artery (vascular walls and endothelium); Rattus norvegicus [Zhao 2010]
- endothelial cell (expressed ACE2 to a high level, has not been shown to be infected by SARS-CoV. Presence of ACE2 alone is not sufficient for maintaining viral infection. Other virus receptors or coreceptors may be required in different tissues); Homo sapiens [To 2004]
- endothelium (and vascular walls of coronary arteries); Rattus norvegicus [Zhao 2010]
- endothelium (the enzyme is present in endothelia overlying neo-intima formation and atherosclerotic plaques, but not in endothelial layer overlying normal vessel wall); Oryctolagus cuniculus [Zulli 2006]
- enterocyte; Homo sapiens [Mehrabadi 2021]
- enterocyte (surface enterocytes of the small intestine); Homo sapiens [To 2004]
- epithelium; Homo sapiens [Yoshikawa 2009]
- epithelium (ACE2 and transmembrane protease TMPRSS2 are strongly expressed in the intermediate layer of the squamous epithelia of tongue papillae and buccal mucosa); Homo sapiens [Park 2022]
- epithelium (from airway, apical surface); Homo sapiens [Jia 2009]
- epithelium (of coronary and intrarenal vessels and renal tubuls); Homo sapiens [Donoghue 2000]
- esophagus; Sus scrofa [Zhang 2021]
- eye (vitreous body, retina and ciliary body. Counterbalancing interaction of ACE1 (EC 3.4.15.1) and ACE2 in physiological regulation of ocular circulation and pressure and possible protective role in certain ophthalmic disorders such as glaucoma and diabetic retinopathy); Sus scrofa [Luhtala 2009]
- fibroblast (cardiac fibroblast); Homo sapiens [Mehrabadi 2021]
- fibroblast (primary kidney fibroblast); Sus scrofa [Zhang 2021]
- fibroblast (primary lung fibroblast); Rattus norvegicus [Meng 2015]
- ganglion (ACE2 and transmembrane protease TMPRSS2 are stained in the neuronal cell body of trigeminal ganglia); Homo sapiens [Park 2022]
- gastrointestinal tract; Homo sapiens [Batlle 2020, Aleksova 2021]
- glomerulus; Rattus norvegicus, Mus musculus [Koitka 2008, Ye 2006]

References:
[Donoghue 2000] Donoghue, M.; Hsieh, F.; Baronas, E.; Godbout, K.; Gosselin, M.; Stagliano, N.; Donovan, M.; Woolf, B.; Robison, K.; Jeyaseelan, R.; Breitbart, R.E.; Acton, S. A novel angiotensin-converting enzyme-related carboxypeptidase (ACE2) converts angiotensin I to angiotensin 1-9 (2000), Circ. Res., 87, E1-9.
[Zisman 2003] Zisman, L.S.; Keller, R.S.; Weaver, B.; Lin, Q.; Speth, R.; Bristow, M.R.; Canver, C.C. Increased angiotensin-(1-7)-forming activity in failing human heart ventricles: evidence for upregulation of the angiotensin-converting enzyme homologue ACE2 (2003), Circulation, 108, 1707-1712.
[Dales 2002] Dales, N.A.; Gould, A.E.; Brown, J.A.; Calderwood, E.F.; Guan, B.; Minor, C.A.; Gavin, J.M.; Hales, P.; Kaushik, V.K.; Stewart, M.; Tummino, P.J.; Vickers, C.S.; Ocain, T.D.; Patane, M.A. Substrate-based design of the first class of angiotensin-converting enzyme-related carboxypeptidase (ACE2) inhibitors (2002), J. Am. Chem. Soc., 124, 11852-11853.
[Tipnis 2000] Tipnis, S.R.; Hooper, N.M.; Hyde, R.J.; Christie, G.; Karran, E.; Turner, A.J. A humen homolog of angiotensin converting enzyme - cloning and functional expression as a captopril-insensitive carboxypeptidase (2000), J. Biol. Chem., 275, 33238-33243.
[Dantas 2005] Dantas, A.P.; Sandberg, K. Regulation of ACE2 and ANG-(1-7) in the aorta: New insights into the renin-angiotensin system in the control of vascular function (2005), Am. J. Physiol., 289, H980-H981.
[Gallagher 2006] Gallagher, P.E.; Chappell, M.C.; Ferrario, C.M.; Tallant, E.A. Distinct roles for ANG II and ANG-(1-7) in the regulation of angiotensin-converting enzyme 2 in rat astrocytes (2006), Am. J. Physiol., 290, C420-C426.
[Danilczyk 2004] Danilczyk, U.; Eriksson, U.; Oudit, G.Y.; Penninger, J.M. Physiological roles of angiotensin-converting enzyme 2 (2004), Cell. Mol. Life Sci., 61, 2714-2719.
[Riviere 2005] Riviere, G.; Michaud, A.; Breton, C.; VanCamp, G.; Laborie, C.; Enache, M.; Lesage, J.; Deloof, S.; Corvol, P.; Vieau, D. Angiotensin-converting enzyme 2 (ACE2) and ACE activities display tissue-specific sensitivity to undernutrition-programmed hypertension in the adult rat (2005), Hypertension, 46, 1169-1174.
[Elased 2006] Elased, K.M.; Cunha, T.S.; Gurley, S.B.; Coffman, T.M.; Morris, M. New mass spectrometric assay for angiotensin-converting enzyme 2 activity (2006), Hypertension, 47, 1010-1017.
[Ferrario 2006] Ferrario, C.M. Angiotensin-converting enzyme 2 and angiotensin-(1-7): an evolving story in cardiovascular regulation (2006), Hypertension, 47, 515-521.
[Rice 2006] Rice, G.I.; Jones, A.L.; Grant, P.J.; Carter, A.M.; Turner, A.J.; Hooper, N.M. Circulating activities of angiotensin-converting enzyme, its homolog, angiotensin-converting enzyme 2, and neprilysin in a family study (2006), Hypertension, 48, 914-920.
[Warner 2005] Warner, F.J.; Lew, R.A.; Smith, A.I.; Lambert, D.W.; Hooper, N.M.; Turner, A.J. Angiotensin-converting enzyme 2 (ACE2), but not ACE, is preferentially localized to the apical surface of polarized kidney cells (2005), J. Biol. Chem., 280, 39353-39362.
[Campbell 2004] Campbell, D.J.; Zeitz, C.J.; Esler, M.D.; Horowitz, J.D. Evidence against a major role for angiotensin converting enzyme-related carboxypeptidase (ACE2) in angiotensin peptide metabolism in the human coronary circulation (2004), J. Hypertens., 22, 1971-1976.
[To 2004] To, K.F.; Lo, A.W. Exploring the pathogenesis of severe acute respiratory syndrome (SARS): the tissue distribution of the coronavirus (SARS-CoV) and its putative receptor, angiotensin-converting enzyme 2 (ACE2) (2004), J. Pathol., 203, 740-743.
[Lambert 2008a] Lambert, D.W.; Hooper, N.M.; Turner, A.J. Angiotensin-converting enzyme 2 and new insights into the renin-angiotensin system (2008), Biochem. Pharmacol., 75, 781-786.
[Koitka 2008] Koitka, A.; Cooper, M.E.; Thomas, M.C.; Tikellis, C. Angiotensin converting enzyme 2 in the kidney (2008), Clin. Exp. Pharmacol. Physiol., 35, 420-425.
[Zulli 2008] Zulli, A.; Rai, S.; Buxton, B.F.; Burrell, L.M.; Hare, D.L. Co-localization of angiotensin-converting enzyme 2-, octomer-4- and CD34-positive cells in rabbit atherosclerotic plaques (2008), Exp. Physiol., 93, 564-569.
[Guy 2008] Guy, J.L.; Lambert, D.W.; Turner, A.J.; Porter, K.E. Functional angiotensin-converting enzyme 2 is expressed in human cardiac myofibroblasts (2008), Exp. Physiol., 93, 579-588.
[Garabelli 2008] Garabelli, P.J.; Modrall, J.G.; Penninger, J.M.; Ferrario, C.M.; Chappell, M.C. Distinct roles for angiotensin-converting enzyme 2 and carboxypeptidase A in the processing of angiotensins within the murine heart (2008), Exp. Physiol., 93, 613-621.
[Elased 2008] Elased, K.M.; Cunha, T.S.; Marcondes, F.K.; Morris, M. Brain angiotensin-converting enzymes: role of angiotensin-converting enzyme 2 in processing angiotensin II in mice (2008), Exp. Physiol., 93, 665-675.
[Lew 2008] Lew, R.A.; Warner, F.J.; Hanchapola, I.; Yarski, M.A.; Manohar, J.; Burrell, L.M.; Smith, A.I. Angiotensin-converting enzyme 2 catalytic activity in human plasma is masked by an endogenous inhibitor (2008), Exp. Physiol., 93, 685-693.
[Lambert 2008b] Lambert, D.W.; Clarke, N.E.; Hooper, N.M.; Turner, A.J. Calmodulin interacts with angiotensin-converting enzyme-2 (ACE2) and inhibits shedding of its ectodomain (2008), FEBS Lett., 582, 385-390.
[Ye 2006] Ye, M.; Wysocki, J.; William, J.; Soler, M.J.; Cokic, I.; Batlle, D. Glomerular localization and expression of angiotensin-converting enzyme 2 and angiotensin-converting enzyme: implications for albuminuria in diabetes (2006), J. Am. Soc. Nephrol., 17, 3067-3075.
[Herath 2007] Herath, C.B.; Warner, F.J.; Lubel, J.S.; Dean, R.G.; Jia, Z.; Lew, R.A.; Smith, A.I.; Burrell, L.M.; Angus, P.W. Upregulation of hepatic angiotensin-converting enzyme 2 (ACE2) and angiotensin-(1-7) levels in experimental biliary fibrosis (2007), J. Hepatol., 47, 387-395.
[Zulli 2006] Zulli, A.; Burrell, L.M.; Widdop, R.E.; Black, M.J.; Buxton, B.F.; Hare, D.L. Immunolocalization of ACE2 and AT2 receptors in rabbit atherosclerotic plaques (2006), J. Histochem. Cytochem., 54, 147-150.
[Herath. C.B.; Lubel 2009] Herath. C.B.; Lubel, J.S.; Jia, Z.; Velkoska, E.; Casley, D.; Brown, L.; Tikellis, C.; Burrell, L.M.; Angus, P.W. Portal pressure responses and angiotensin peptide production in rat liver are determined by relative activity of angiotensin converting enzyme (ACE) and ACE2 (2009), Am. J. Physiol. Gastrointest. Liver Physiol., 297, G98-G106.
[Feng 2008] Feng, Y.; Yue, X.; Xia, H.; Bindom, S.M.; Hickman, P.J.; Filipeanu, C.M.; Wu, G.; Lazartigues, E. Angiotensin-converting enzyme 2 overexpression in the subfornical organ prevents the angiotensin II-mediated pressor and drinking responses and is associated with angiotensin II type 1 receptor downregulation (2008), Circ. Res., 102, 729-736.
[Towler 2004] Towler, P.; Staker, B.; Prasad, S.G.; Menon, S.; Tang, J.; Parsons,T.; Ryan, D.; Fisher, M.; Williams, D.; Dales, N.A.; Patane, M.A.; Pantoliano, M.W. ACE2 X-ray structures reveal a large hinge-bending motion important for inhibitor binding and catalysis (2004), J. Biol. Chem., 279, 17996-18007.
[Xia 2008] Xia, H.; Lazartigues, E. Angiotensin-converting enzyme 2 in the brain: properties and future directions (2008), J. Neurochem., 107, 1482-1494.
[Luhtala 2009] Luhtala, S.; Vaajanen, A.; Oksala, O.; Valjakka, J.; Vapaatalo, H. Activities of angiotensin-converting enzymes ACE1 and ACE2 and inhibition by bioactive peptides in porcine ocular tissues (2009), J. Ocul. Pharmacol. Ther., 25, 23-28.
[Sluimer 2008] Sluimer, J.C.; Gasc, J.M.; Hamming, I.; van Goor, H.; Michaud, A.; van den Akker, L.H.; Juetten, B.; Cleutjens, J.; Bijnens, A.P.; Corvol, P.; Daemen, M.J.; Heeneman, S. Angiotensin-converting enzyme 2 (ACE2) expression and activity in human carotid atherosclerotic lesions (2008), J. Pathol., 215, 273-279.
[Bindom 2009] Bindom, S.M.; Lazartigues, E. The sweeter side of ACE2: physiological evidence for a role in diabetes (2009), Mol. Cell. Endocrinol., 302, 193-202.
[Trask 2010] Trask, A.J.; Groban, L.; Westwood, B.M.; Varagic, J.; Ganten, D.; Gallagher, P.E.; Chappell, M.C.; Ferrario, C.M. Inhibition of angiotensin-converting enzyme 2 exacerbates cardiac hypertrophy and fibrosis in Ren-2 hypertensive rats (2010), Am. J. Hypertens., 23, 687-693.
[Iwata 2009] Iwata, M.; Silva Enciso, J.E.; Greenberg, B.H. Selective and specific regulation of ectodomain shedding of angiotensin-converting enzyme 2 by tumor necrosis factor alpha-converting enzyme (2009), Am. J. Physiol. Cell Physiol., 297, C1318-C1329.
[Jia 2009] Jia, H.P.; Look, D.C.; Tan, P.; Shi, L.; Hickey, M.; Gakhar, L.; Chappell, M.C.; Wohlford-Lenane, C.; McCray, P.B. Ectodomain shedding of angiotensin converting enzyme 2 in human airway epithelia (2009), Am. J. Physiol. Lung Cell Mol. Physiol., 297, L84-L96.
[Takahashi 2010] Takahashi, Y.; Haga, S.; Ishizaka, Y.; Mimori, A. Autoantibodies to angiotensin-converting enzyme 2 in patients with connective tissue diseases (2010), Arthritis Res. Ther., 12, R85.
[Huang 2010] Huang, M.L.; Li, X.; Meng, Y.; Xiao, B.; Ma, Q.; Ying, S.S.; Wu, P.S.; Zhang, Z.S. Upregulation of angiotensin-converting enzyme (ACE) 2 in hepatic fibrosis by ACE inhibitors (2010), Clin. Exp. Pharmacol. Physiol., 37, e1-e6.
[Zhao 2010] Zhao, Y.; Yin, H.Q.; Yu, Q.T.; Qiao, Y.; Dai, H.Y.; Zhang, M.X.; Zhang, L.; Liu, Y.F.; Wang, L.C.; Liu, D.S.; Deng, B.P.; Zhang, Y.H.; Pang, C.M.; Song, H.D.; Qu, X.; Jiang, H.; Liu, C.X.; Lu, X.T.; Liu, B.; Gao, F.; Dong, B. ACE2 overexpression improves left ventricular remodeling and function in rats with myocardial infarction (2010), Hum. Gene Ther., 21, 1545-1554.
[Xia 2009] Xia, H.; Feng, Y.; Obr, T.D.; Hickman, P.J.; Lazartigues, E. Angiotensin II type 1 receptor-mediated reduction of angiotensin-converting enzyme 2 activity in the brain impairs baroreflex function in hypertensive mice (2009), Hypertension, 53, 210-216.
[Masson 2009] Masson, R.; Nicklin, S.A.; Craig, M.A.; McBride, M.; Gilday, K.; Gregorevic, P.; Allen, J.M.; Chamberlain, J.S.; Smith, G.; Graham, D.; Dominiczak, A.F.; Napoli, C.; Baker, A.H. Onset of experimental severe cardiac fibrosis is mediated by overexpression of angiotensin-converting enzyme 2 (2009), Hypertension, 53, 694-700.
[Yoshikawa 2009] Yoshikawa, N.; Yoshikawa, T.; Hill, T.; Huang, C.; Watts, D.M.; Makino, S.; Milligan, G.; Chan, T.; Peters, C.J.; Tseng, C.T. Differential virological and immunological outcome of severe acute respiratory syndrome coronavirus infection in susceptible and resistant transgenic mice expressing human angiotensin-converting enzyme 2 (2009), J. Virol., 83, 5451-5465.
[Fraga-Silva 2010] Fraga-Silva, R.A.; Sorg, B.S.; Wankhede, M.; Dedeugd, C.; Jun, J.Y.; Baker, M.B.; Li, Y.; Castellano, R.K.; Katovich, M.J.; Raizada, M.K.; Ferreira, A.J. ACE2 activation promotes antithrombotic activity (2010), Mol. Med., 16, 210-215.
[Feng 2010] Feng, Y.; Wan, H.; Liu, J.; Zhang, R.; Ma, Q.; Han, B.; Xiang, Y.; Che, J.; Cao, H.; Fei, X.; Qiu, W. The angiotensin-converting enzyme 2 in tumor growth and tumor-associated angiogenesis in non-small cell lung cancer (2010), Oncol. Rep., 23, 941-948.
[Lin 2010] Lin, C.S.; Pan, C.H.; Wen, C.H.; Yang, T.H.; Kuan, T.C. Regulation of angiotensin converting enzyme II by angiotensin peptides in human cardiofibroblasts (2010), Peptides, 31, 1334-1340.
[Coelho 2010] Coelho, M.S.; Lopes, K.L.; Freitas, R.d.e.A.; de Oliveira-Sales, E.B.; Bergasmaschi, C.T.; Campos, R.R.; Casarini, D.E.; Carmona, A.K.; Araujo, M.d.a..S.; Heimann, J.C.; Dolnikoff, M.S. High sucrose intake in rats is associated with increased ACE2 and angiotensin-(1-7) levels in the adipose tissue (2010), Regul. Pept., 162, 61-67.
[Han 2010] Han, S.X.; He, G.M.; Wang, T.; Chen, L.; Ning, Y.Y.; Luo, F.; An, J.; Yang, T.; Dong, J.J.; Liao, Z.L.; Xu, D.; Wen, F.Q. Losartan attenuates chronic cigarette smoke exposure-induced pulmonary arterial hypertension in rats: possible involvement of angiotensin-converting enzyme-2 (2010), Toxicol. Appl. Pharmacol., 245, 100-107.
[Cohen-Segev 2014] Cohen-Segev, R.; Francis, B.; Abu-Saleh, N.; Awad, H.; Lazarovich, A.; Kabala, A.; Aronson, D.; Abassi, Z. Cardiac and renal distribution of ACE and ACE-2 in rats with heart failure (2014), Acta Histochem., 116, 1342-1349.
[Lambert 2014] Lambert, D.W.; Lambert, L.A.; Clarke, N.E.; Hooper, N.M.; Porter, K.E.; Turner, A.J. Angiotensin-converting enzyme 2 is subject to post-transcriptional regulation by miR-421 (2014), Clin. Sci., 127, 243-249.
[Liu 2014] Liu, S.; Liu, J.; Miura, Y.; Tanabe, C.; Maeda, T.; Terayama, Y.; Turner, A.J.; Zou, K.; Komano, H. Conversion of Abeta43 to Abeta40 by the successive action of angiotensin-converting enzyme 2 and angiotensin-converting enzyme (2014), J. Neurosci. Res., 92, 1178-1186.
[Zou 2014] Zou, Z.; Yan, Y.; Shu, Y.; Gao, R.; Sun, Y.; Li, X.; Ju, X.; Liang, Z.; Liu, Q.; Zhao, Y.; Guo, F.; Bai, T.; Han, Z.; Zhu, J.; Zhou, H.; Huang, F.; Li, C.; Lu, H.; Li, N.; Li, D.; Jin, N.; Penninger, J.M.; Jiang, C. Angiotensin-converting enzyme 2 protects from lethal avian influenza A H5N1 infections (2014), Nat. Commun., 5, 3594.
[Uri 2014] Uri, K.; Fagyas, M.; Manyine Siket, I.; Kertesz, A.; Csanadi, Z.; Sandorfi, G.; Clemens, M.; Fedor, R.; Papp, Z.; Edes, I.; Toth, A.; Lizanecz, E. New perspectives in the renin-angiotensin-aldosterone system (RAAS) IV: circulating ACE2 as a biomarker of systolic dysfunction in human hypertension and heart failure (2014), PLoS ONE, 9, e87845.
[Yang 2014] Yang, P.; Gu, H.; Zhao, Z.; Wang, W.; Cao, B.; Lai, C.; Yang, X.; Zhang, L.; Duan, Y.; Zhang, S.; Chen, W.; Zhen, W.; Cai, M.; Penninger, J.M.; Jiang, C.; Wang, X. Angiotensin-converting enzyme 2 (ACE2) mediates influenza H7N9 virus-induced acute lung injury (2014), Sci. Rep., 4, 7027.
[Meng 2015] Meng, Y.; Li, T.; Zhou, G.; Chen, Y.; Yu, C.; Pang, M.; Li, W.; Li, Y.; Zhang, W.; Li, X. The angiotensin-converting enzyme 2/angiotensin (1-7)/mas axis protects against lung fibroblast migration and lung fibrosis by inhibiting the NOX4-derived ROS-mediated RhoA/Rho kinase pathway (2015), Antioxid. Redox Signal., 22, 241-258 .
[Chen 2020] Chen, Y.; Guo, Y.; Pan, Y.; Zhao, Z. Structure analysis of the receptor binding of 2019-nCoV (2020), Biochem. Biophys. Res. Commun., 525, 135-140.
[Rutkowska-Zapala 2015] Rutkowska-Zapala, M.; Suski, M.; Szatanek, R.; Lenart, M.; Weglarczyk, K.; Olszanecki, R.; Grodzicki, T.; Strach, M.; Gasowski, J.; Siedlar, M. Human monocyte subsets exhibit divergent angiotensin I-converting activity (2015), Clin. Exp. Immunol., 181, 126-132 .
[Batlle 2020] Batlle, D.; Wysocki, J.; Satchell, K. Soluble angiotensin-converting enzyme 2 a potential approach for coronavirus infection therapy? (2020), Clin. Sci., 134, 543-545 .
[Tian 2020] Tian, X.; Li, C.; Huang, A.; Xia, S.; Lu, S.; Shi, Z.; Lu, L.; Jiang, S.; Yang, Z.; Wu, Y.; Ying, T. Potent binding of 2019 novel coronavirus spike protein by a SARS coronavirus-specific human monoclonal antibody (2020), Emerg. Microbes Infect., 9, 382-385 .
[Sharma 2015] Sharma, J.N.; Al-Shoumer, K.; Matar, K.M.; Madathil, N.V.; Al-Moalem, A. Altered activities of kininase II, an angiotensin converting enzyme, prekallikrein, and nitric oxide in Kuwaiti patients with type 2 diabetes (2015), Int. J. Immunopathol. Pharmacol., 28, 240-246 .
[Zhang 2020] Zhang, H.; Penninger, J.; Li, Y.; Zhong, N.; Slutsky, A. Angiotensin-converting enzyme 2 (ACE2) as a SARS-CoV-2 receptor molecular mechanisms and potential therapeutic target (2020), Intensive Care Med., 46, 586-590.
[Sriramula 2017] Sriramula, S.; Pedersen, K.B.; Xia, H.; Lazartigues, E. Determining the enzymatic activity of angiotensin-converting enzyme 2 (ACE2) in brain tissue and cerebrospinal fluid using a quenched fluorescent substrate (2017), Methods Mol. Biol., 1527, 117-126 .
[Ramchand 2018] Ramchand, J.; Patel, S.; Srivastava, P.; Farouque, O.; Burrell, L. Elevated plasma angiotensin converting enzyme 2 activity is an independent predictor of major adverse cardiac events in patients with obstructive coronary artery disease (2018), PLoS ONE, 13, e0198144 .
[Chen 2016] Chen, K.; Bi, J.; Su, Y.; Chappell, M.; Rose, J. Sex-specific changes in renal angiotensin-converting enzyme and angiotensin-converting enzyme 2 gene expression and enzyme activity at birth and over the first year of life (2016), Reprod. Sci., 23, 200-210 .
[Li 2005b] Li, F.; Li, W.; Farzan, M.; Harrison, S.C. Structure of SARS coronavirus spike receptor-binding domain complexed with receptor (2005), Science, 309, 1864-1868 .
[Zhang 2021] Zhang, Y.; Niu, G.; Flisikowska, T.; Schnieke, A.; Flisikowski, K. A tissue- and gender-specific regulation of the SARS-CoV-2 receptor ACE2 by p53 in pigs (2021), Biochem. Biophys. Res. Commun., 553, 25-29 .
[Mehrabadi 2021] Mehrabadi, M.E.; Hemmati, R.; Tashakor, A.; Homaei, A.; Yousefzadeh, M.; Hemati, K.; Hosseinkhani, S. Induced dysregulation of ACE2 by SARS-CoV-2 plays a key role in COVID-19 severity (2021), Biomed. Pharmacother., 137, 111363 .
[Aleksova 2021] Aleksova, A.; Gagno, G.; Sinagra, G.; Beltrami, A.P.; Janjusevic, M.; Ippolito, G.; Zumla, A.; Fluca, A.L.; Ferro, F. Effects of SARS-CoV-2 on cardiovascular system the dual role of angiotensin-converting enzyme 2 (ACE2) as the virus receptor and homeostasis regulator-review (2021), Int. J. Mol. Sci., 22, 4526 .
[Gutierrez-Chamorro 2021] Gutierrez-Chamorro, L.; Riveira-Munoz, E.; Barrios, C.; Palau, V.; Nevot, M.; Pedreno-Lopez, S.; Senserrich, J.; Massanella, M.; Clotet, B.; Cabrera, C.; Mitja, O.; Crespo, M.; Pascual, J.; Riera, M.; Ballana, E. SARS-CoV-2 infection modulates ACE2 function and subsequent inflammatory responses in swabs and plasma of COVID-19 patients (2021), Viruses, 13, 1715 .
[Baristaite 2022] Baristaite, G.; Gurwitz, D. Estradiol reduces ACE2 and TMPRSS2 mRNA levels in A549 human lung epithelial cells (2022), Drug Dev. Res., 2022, 1-6 .
[de Bruin 2022] de Bruin, N.; Schneider, A.K.; Reus, P.; Talmon, S.; Ciesek, S.; Bojkova, D.; Cinatl, J.; Lodhi, I.; Charlesworth, B.; Sinclair, S.; Pennick, G.; Laughey, W.F.; Gribbon, P.; Kannt, A.; Schiffmann, S. Ibuprofen, flurbiprofen, etoricoxib or paracetamol do not influence ACE2 expression and activity in vitro or in mice and do not exacerbate in-vitro SARS-CoV-2 infection (2022), Int. J. Mol. Sci., 23, 1049 .
[Park 2022] Park, G.C.; Bang, S.Y.; Lee, H.W.; Choi, K.U.; Kim, J.M.; Shin, S.C.; Cheon, Y.I.; Sung, E.S.; Lee, M.; Lee, J.C.; Kim, H.S.; Lee, B.J. ACE2 and TMPRSS2 immunolocalization and oral manifestations of COVID-19 (2022), Oral Dis., 2022, 1-9 .